Phospholipid metabolism in Gluconacetobacter diazotrophicus (strain ATCC 49037 / DSM 5601 / CCUG 37298 / CIP 103539 / LMG 7603 / PAl5)

Class: Lipid metabolism

Member: Phosphate acyltransferase, gene plsX (GDI3076), UniProt A9HS30, EC 2.3.1.274
  a fatty acyl-[ACP] + phosphate = an acyl phosphate + holo-[ACP] [RHEA:42292]
  Location: Cytoplasm
  Evidence for the pathway: by sequence model
